Category: growth factor vegf family
Organism: Homo sapiens
Source: ICELLNET, functional category of intercellular communication
Parent category: receptor

Members (3):
1. FLT1, FLT4, KDR